TOX3 (Homo sapiens): relations recorded in Comparative Toxicogenomics Database
Gene-to-gene relations here were derived automatically, often by joining two papers through a shared chemical. They need not mean that one gene acts on the other.

TOX3 has its expression controlled by NOG [PMID 27188386].
TOX3 is affected by 17beta-estradiol [PMID 19619570, 20106945, 20660070]; 2,3,7,8-tetrachlorodibenzodioxine [PMID 17942748, 19465110, 19619570]; 5-aza-2'-deoxycytidine [PMID 23300844]; Aflatoxin B2 alpha [PMID 30157460]; Mercury [PMID 16823088]; N(alpha)-methyl-L-tryptophan [PMID 31054353]; O-methyleugenol [PMID 32234424]; aflatoxin B1 [PMID 30157460]; all-trans-retinoic acid [PMID 21934132]; amphotericin B [PMID 28534445]; benzo[a]pyrene [PMID 21569818, 21632981, 27901495, 30157460]; benzo[e]pyrene [PMID 30157460]; bis(2-ethylhexyl) phthalate [PMID 31163220]; calcitriol [PMID 21592394]; cisplatin [PMID 22023808, 23300844, 27392435]; cobalt dichloride [PMID 19376846]; cyclosporin A [PMID 20106945, 27989131]; dorsomorphin [PMID 27188386]; entinostat [PMID 26272509, 27188386]; iron dichloride [PMID 35984750]; lead(0) [PMID 28903495]; leflunomide [PMID 28988120]; methapyrilene [PMID 30157460]; methylmercury chloride [PMID 28001369]; nickel atom [PMID 24768652, 25583101].
TOX3 is affected by panobinostat [PMID 26272509, 27188386]; perfluorononanoic acid [PMID 32588087]; phenylmercury acetate [PMID 26272509, 27188386]; progesterone [PMID 20660070]; silicon dioxide [PMID 25895662]; testosterone [PMID 21592394]; trichostatin A [PMID 24935251, 26272509, 27188386]; triclosan [PMID 30510588]; urethane [PMID 28818685]; valproic acid [PMID 23179753, 24383497, 24935251, 25979313, 26272509, 27188386 and 2 more]; vorinostat [PMID 27188386].